Candidate Homo sapiens genes, from OCR of the figure and alias matching: TLR1, TLR2, C5AR1, MAL, TNF

Caption: P. gingivalis infection triggers pro-inflammatory mechanisms and regulates the immune response to biofilm pathogens. P. gingivalis induces the overexpression of B7-H1 and B7-DC receptors in oral cells; these are responsible for chronic inflammation through the increased production of IL-1β, IL-6, IL-8, and TNF-α. Expression of B7-H1 receptor inhibits effector cells by inducing regulatory T cells (Treg), anergy, and apoptosis of activated immune cells. Bacterial flagella and LPS induce cancer-promoting inflammatory reactions. Secreted gingipains also contribute to the regulation of the relationship between cytotoxic T lymphocytes and antigen-presenting cells, such as dendritic cells. The B7-H1 receptor is upregulated on cancer cells and interferes with the PDL1 receptor on TILs, blocking the PD1-like cytotoxic T cells. The cell surface molecule TLR2-TLR1 complex induces gingipain secretion, which influences complement C5 to generate the C5a ligand for the C5aR1 receptor. The pathogen induces C5aR1-TLR2 signalling in neutrophils and macrophages, which separates the host protective TLR2-MyD88 pathway from the TLR2-MyD88-adaptor-like (MAL, also known as TIRAP)-PI3K pathway, which blocks phagocytosis and promotes inflammation. The activity of nucleoside-diphosphate-kinase (NDK), allowing ATP activation of P2X7 receptors, also contributes to the formation and release of reactive oxygen species (ROS) and activation of the inflammasome, and thus increased secretion of the pro-inflammatory cytokines IL-1β, TNF-α, TGF-β1, and IL-6
Paper: The Role of Porphyromonas gingivalis in Oral Carcinogenesis and Progression by Remodelling the Tumour Microenvironment: A Narrative Review. Katarzyna Starska-Kowarska, et al. Cancers (Basel). 2025 Nov;17(21). PMC12607439, F3
Pathway figure: Porphyromonas gingivalis in Oral Carcinogenesis and Progression by Remodelling the Tumour Microenvironment: A Narrative Review
